GINsim logical model, repository ozlembahar/devo-logic: Egfr-Hh-Wg-layout

Publication: PMID 7559490, PMID 9182757, PMID 9809073, PMID 8033205, PMID 8047146

Four activating ligands, Spitz, Keren, Gurken and Vein have been identified for drosophila EGF 
receptors, called DER. Spitz (SPI) is the major ligand and is involved in most situations where the pathway is activated. Keren plays a minor, redundant role, while Gurken is used exclusively during oogenesis. 
These ligands are produced as inactive transmembrane precursors, which are retained in the 
endoplasmic reticulum and needed to processed by the chaperone protein Star. Processed ligands are directed into another compartment where they encounter Rhomboid (RHO) serine proteases, which cleave the ligand precursors within the transmembrane domain to release the active, secreted ligand form. RHO also cleaves and inactivates Star, attenuating the level of cleaved ligand that is produced. The fourth ligand, Vein, is produced as a secreted molecule, which is a weaker activating ligand used either to enhance signalling by other ligands or in specific situations such as muscle patterning. Binding of ligands to DER leads to dimerization and triggering of the canonical DRK/SOS/RAS/RAF/DSOR1/Rolled pathway. DRK(SH2-domain-containing protein) recruits SOS (Son of sevenless, a guanine nucleotide exchange factor) to catalyze the exchange of RAS bound GDP for GTP exchange, thereby activating RAS. RAS then promotes the activation of RAF, leading to DSOR1 activation, and eventually to Rolled (RL) activation. RL inactivates transcriptional co-repressors, such as Aop, and activates transcription factors, such as Pointed (PNT) (O'Neill et al., 1994; Brunner et al., 1994). The transcriptional activator PNT is a the major effector of the pathway. The protein Anterior open (AOP) is a constitutive repressor, which competes for PNT binding sites and can be removed from the nucleus and degraded upon phosphorylation by MAP kinases. 
AOS (Argos), STY (Sprouty) and KEK (Kekkon) are inducible repressive elements involved in 
negative feedbacks. AOS is a secreted molecule, which sequesters the ligand SPI (Spitz). STY acts downstream of DER, but upstream of RAS and RAF, by recruiting GAP1 and blocking the ability of DRK to bind to its positive effector. KEK is a transmembrane protein forming a non-functional heterodimer with the receptor. 
Constitutively expressed, CBL (E3 ligase) modulates DER signalling by recognizing activated, 
internalized receptor molecules and inducing their ubiquitination and degradation. CBL may also enhance the endocytosis of DER, following ligand binding. Modulation of DER signalling by CBL has been reported only in the follicle cells, which receive the Gurken signal from the oocyte (Levkowitz et al., 1999; Yokouchi et al., 1999; Waterman et al., 2000; Pai et al., 2000). 
Our logical model represents a cell receiving different combinations of ligands binding (SPI or Vein or both) and express/receive different levels of inhibitory inputs (Aos, Sty, Cbl, Kek). The 
signalling pathway is characterized by no signalling, medium or high signalling process designed by multi-valued nodes. 
We consider five main wild-type cellular situations: 
i. Cells secreting ligands but lacking Der activation (inhibition of Der), leading to no 
signalling. 
ii. Cells receiving medium signal with SPI expressed at level 1 and/or Vein expressed also at 
level 1, leading to medium signalling. 
iii. Cells receiving SPI at level of expression 1 (and/or Vein expressed at level 1) and in 
presence of an inhibitor (e.g. STY, AOS, or KEK), leading to no signalling. 
iv. Cells receiving SPI at level of expression 2 in the absence of inhibitors, leading to high 
signalling. 
v. Cells receiving SPI at level of expression 2 (and/or Vein expressed at level 1) in presence of 
an inhibitor (e.g. STY, AOS, or KEK,...), leading only to medium signalling.


Species
- Spitz: symbol Spi; levels 0-1; fixed. The primary DER activating ligand is SPI (Spitz). SPI is responsible for DER activation in most tissues.  SPI is produced as an inactive membrane precursor and is ubiquitously expressed. The active secreted form of Spitz is produced by tightly regulated cleavage of the membrane-bound precursor.Even when expressed at high levels, the precursor form is inactive. The spatial and temporal pattern of DER activation thus depends on the regulated processing of SPI. SPI precursor is normally retained in the endoplasmic reticulum, before trafficking from the endoplasmic reticulum to the Golgi compartme
- Epidermal growth factor receptor: symbol Egfr; levels 0-1. DER (Drosophila Epidermal growth factor Receptor homolog), has been shown to fulfill multiple roles during  development. In the embryo, it plays a role in the establishment of ventral ectodermal fates and differentiation of the midline glial cells (Raz and Shilo, 1991, 1992), Malpighian tubule development (Baumann and Skaer, 1993), germ-band retraction, and head development (Schejter and Shilo, 1989; Clifford and Schiipbach 1990).  During imaginal disc development, DER was shown to be essential for the proliferation of disc cells (Clifford and  Schfpbach, 1990), vein and bristle formation in t
- Rolled or MAPK, dpERK: symbol Rl; levels 0-1. Rolled (RL) is essential to the proper functioning of the RAS signalling pathway. After phosphorylation by  DSOR1 and translocation in the nucleus, RL phosphorylates PNT, enabling it to activate pathway target genes.   Cells with a loss of function in rolled, as expected, produce the same cell-death phenotype as seen in an EGF loss of function [43]
- anterior open, yan: symbol Aop; levels 0-1
- Pointed: symbol Pnt; levels 0-1
- ind: levels 0-1
- vnd: levels 0-1. ﻿We find that in vnd embryos, intermediate column markers are ectopically expressed in the ventral column. Ind is detected in both ventral and intermediate column neuroectoderm (Fig. 3B; Table 1) and neuroblasts (Fig. 3E; Table 1), although because some ventral neuroblasts do not form in vnd embryos, the intermediate column neu- roblasts often shift to a more ventral position (Fig. 3E). The intermediate column marker Huckebein is also de- tected in both the ventral and intermediate columns of row 3 neuroectoderm (Fig. 3H; Table 1) and neuroblasts (13% in the ventral column; n = 311 hemisegment
- msh: levels 0-1. ﻿where the msh domain is patterned due to repression of dpp  ﻿Strong repression of ind in dorsal neuro- ectodermal cells near the epidermal source of Dpp relieves Ind-dependent repression ofmsh in adorsal-most stripe ofneuroectodermal cells. Con- sistent with these genetic findings, biochemical studies have identified SEs mediating BMP re- pression in cis-regulatory modules (CRMs) of the msh versus ind genes. Mad/Med/Shn complexes bind with higher affinity to an SE site in the ind CRM than to those in the msh CRM (37). This difference in binding affinities is relevant in vivo because replacing
- Aos: levels 0-1; fixed
- pGro: levels 0-1
- Gro: levels 0-1
- Hh exterior input: symbol Hh; levels 0-1. Hedgehog (Hh) is a segment polarity gene (Nusslein- Volhard and Wieschaus, 1980; Lee et al., 1992) encoding a 47-kD protein that undergoes an intramolecular cleavage to yield a mature, N-terminal signaling polypeptide. Binding of Hh to Patched (Ptc) initiates pathway response (Michelson et al., 2003).
- Ci: symbol Ci_act; levels 0-1. Cubitus interruptus (Ci) is the downstream transcription factor of Hh signalling (Hosono et al., 2003).  Ci exists in an activatory and an inhbitory forms.  Th node Ci here represents the activatory form. Hh signalling prmotes promotes the development of VM and FB via Ci (Azpiazu et al., 1996 ; Reichmann et al.,1998).
- Protein kinase A : symbol Pka; levels 0-1. Protein kinase A (Pka) acts at two levels in Hh pathway. First, it phosphorylates Smoothened (Smo) cytoplasmic to alleviate Smo-mediated recruitment of the cytoplasmic regulatory complex (Cos2, Fu, and Ci). Second, its phosphorylates Ci and thereby targets it for proteolytic processing into a transcriptional repressor (Aikin et al., 2008). ﻿WANG, G., WANG, B. and JIANG, J. (1999). Protein kinase A antagonizes Hedgehog signaling by regulating both the activator and repressor forms of Cubitus interruptus. Genes Dev. 13: 2828-2837.
- Patched: symbol Ptc; levels 0-1. In the embryo, the distribution of Hh is regulated by the receptor Patched (Ptc).  In the absence of Hh binding, Ptc suppresses the function of Smoothened (Smo) (Taipale et al., 2002).  ﻿Although Ptc represses gsb expression in row 4 cells, this regulatory interaction is absent in row 5 cells and both genes are expressed.  ﻿Although Ptc represses gsbexpression in row 4 cells, this regulatory interaction is absent in row 5 cells and both genes are expressed (Fig. 4). The ability of cells in row 5 to express gsb, in spite of the presence of Ptc, enables these cells to assume row 5 rather than ro
- Smoothened: symbol Smo; levels 0-1. Smoothened (Smo) is a Hedgehog (Hh) signalling molecule that binds Ptc.  n the absence of Hh, Smo activity is inhibited.  Upon inactivation of Ptc by Hh binding, Smo recruits a large cytoplasmic complex required for Ci_act formation (Taipale et al., 2002 ; Ayers et al., 2010).  Smo belongs to the serpentine class of transmembrane pro- teins(38,39) (as does DFz2, a Wg receptor(34)) and is an important component of the Hh- and Wg-signaling pathways in the epidermis. During the patterning of the ectoderm, Ptc forms a complex with Smo on the plasma membrane, which prevents Smo from activating Wg.
- External Wg: symbol Wg; levels 0-1. The canonical Wnt signaling pathway is initiated by the binding of a Wnt ligand to a frizzled family receptor on the cell surface. Activation of the pathway leads to the inhibition of cytoplasmic β-catenin (arm) degradation and its subsequent accumulation in the nucleus, where it regulates the transcription of target genes. (Adapted from FBrf0218499 and FBrf0223299).  One important function of wg is to ensure stable expression of the homeotic selector gene engrailed (en) in the posterior of each segment (Bejsovec and Martinez-Arias, 1991; Hemskerk et al., 1991). In addition, wg expression is n
- Frizzled: symbol Fz; levels 0-1
- En: levels 0-1
- Gsb: levels 0-1
- Hkb_1: levels 0-1. Hkb, a TF, is required for a variety of differentiated neuronal properties, including axon guidance and neurotransmitter synthesis. Both Wg and Hh activate hkb expression in the neuroectoderm and NBs, and multiple repressors act to restrict its expression. En is expressed in neuroectodermal rows 6/7 and partially represses hkb expression in those rows; Gsb is expressed in NB rows 5 and 6, and represses hkb expression in specific NBs (e.g., NB 5-3; McDonald and Doe 1997). In principle, the combined action of D–V and A–P patterning genes not only directs the formation of a NB by activating prone
- Arm: levels 0-1. As an immediate early response to Wg binding, receiving cells increase their levels of cytoplasmic Armadillo (Arm) protein, the fly homologue of vertebrate β-catenin (Riggleman et al., 1990; Peifer et al, 1994; Willert and Nusse, 1998). The accumulation of cytoplasmic Arm correlates with a change in its phosphorylation state and appears to be based upon a modulation in Arm protein stability rather than an increase in its synthesis (van Leuven et al., 1994; Pai et al., 1997)  Arm functions in Wg signaling by binding the transcription factor dTCF/pangolin and acting as a transcriptional coactiva
- Wg_ex: levels 0-1; fixed
- Neural_identity: levels 0-1. ﻿the interaction between ptc, gsb, wg, and en/inv genes appears to occur only during neuroblast identity specification and not during neuroblast formation.  ﻿This is indicated by studies showing that, although the loss of NB4-2 identity in ptc mutants (in 70% of the hemisegments) is rescued by a simultaneous elimination of gsb, the failure in the formation of NB4-2 (in the remaining 30% of the hemisegments) is not.(20
- Hh: symbol Hh_ex; levels 0-1; fixed
- Dsh: levels 0-1
- Ci: symbol Ci_rep; levels 0-1. Cubitus interruptus (Ci) is the downstream transcription factor of Hh signalling (Hosono et al., 2003).  Ci exists in an activatory and an inhbitory forms.  Th node Ci here represents the activatory form. Hh signalling prmotes promotes the development of VM and FB via Ci (Azpiazu et al., 1996 ; Reichmann et al.,1998).
- Ci: levels 0-1

Logical rules
- Epidermal growth factor receptor: level 1 if Spi and not Aos; otherwise 0
   inputs: Aos (inhibits), Spitz (activates)
   PMID 2515109, PMID 1820687, PMID 1576953, PMID 18369317
- Rolled or MAPK, dpERK: level 1 if Egfr; otherwise 0
   inputs: Epidermal growth factor receptor (activates)
   PMID 16600911
- anterior open, yan: level 1 if not Rl; otherwise 0
   inputs: Rolled or MAPK, dpERK (inhibits)
- Pointed: level 1 if Rl; otherwise 0
   inputs: Rolled or MAPK, dpERK (activates)
- ind: level 1 if not vnd and not Gro and En; otherwise 0
   inputs: Gro (inhibits), En (activates), vnd (inhibits)
- vnd: level 1 if Pnt and not ind; otherwise 0
   inputs: ind (inhibits), Pointed (activates)
- msh: level 1 if not vnd and not ind and Ci_act; otherwise 0
   inputs: ind (inhibits), Ci (Ci_act) (activates), vnd (inhibits)
- pGro: level 1 if Rl or pGro; otherwise 0
   inputs: Rolled or MAPK, dpERK (activates), pGro (activates)
- Gro: level 1 if not pGro; otherwise 0
   inputs: pGro (inhibits)
- Hh exterior input: level 1 if En and not Ci_rep; otherwise 0
   inputs: Ci (Ci_rep) (inhibits), En (activates)
   PMID 6776413, PMID 1394430, PMID 12881613
- Ci (Ci_act): level 1 if not Pka and Ci; level 1 if active inputs are exactly {}; otherwise 0
   inputs: Ci (activates), Protein kinase A  (inhibits)
   PMID 8985186, PMID 9435291
- Protein kinase A : level 1 if not Smo; otherwise 0
   inputs: Smoothened (inhibits)
   PMID 18379584
- Patched: level 1 if Ci_act and not (Hh_ex and En); level 1 if active inputs are exactly {}; otherwise 0
   inputs: Hh (inhibits), Ci (Ci_act) (activates), En (inhibits)
   PMID 12192414
- Smoothened: level 1 if not Ptc; otherwise 0
   inputs: Patched (inhibits)
   PMID 12192414, PMID 20207148
- External Wg: level 1 if Gsb or Ci_act; otherwise 0
   inputs: Gsb (activates), Ci (Ci_act) (activates)
   PMID 8985186, PMID 10355030
- Frizzled: level 1 if Wg_ex; otherwise 0
   inputs: Wg_ex (activates)
   PMID 7781903, PMID 8582292
- En: level 1 if Arm or En or Ci_act; otherwise 0
   inputs: Arm (activates), Ci (Ci_act) (activates), En (activates)
- Gsb: level 1 if Wg_ex and not Ptc; otherwise 0
   inputs: Wg_ex (activates), Patched (inhibits)
- Hkb_1: level 1 if not En; otherwise 0
   inputs: En (inhibits)
- Arm: level 1 if Dsh; otherwise 0
   inputs: Dsh (activates)
- Neural_identity: level 1 if Gsb or msh or ind or vnd or Hkb_1; otherwise 0
   inputs: ind (activates), Gsb (activates), Hkb_1 (activates), msh (activates), vnd (activates)
- Dsh: level 1 if Fz; otherwise 0
   inputs: Frizzled (activates)
- Ci (Ci_rep): level 1 if Pka and not Dsh and Ci; level 1 if active inputs are exactly {}; otherwise 0
   inputs: Dsh (inhibits), Ci (activates), Protein kinase A  (activates)
   PMID 8985186, PMID 9435291
- Ci: level 1 if not En; otherwise 0
   inputs: En (inhibits)